A compound

## Properties
- Formula: C3H5O6P
- Exact mass: 167.9824
- Mol weight: 168.04

## Reactions
- L-Aspartate 4-semialdehyde + 6-Deoxy-5-ketofructose 1-phosphate <=> 2-Amino-3,7-dideoxy-D-threo-hept-6-ulosonic acid + this compound (R08568, EC 2.2.1.10)

Name of this compound: Hydroxypyruvaldehyde phosphate
KEGG compound C16849
Also called: 2,3-Dioxopropyl phosphate

## Cross-references
- PubChem: 96023373
- ChEBI: 51283
- J-GLOBAL: J2.805.600A
